A KEGG ortholog group

Functional classification
KEGG Orthology (KO) > Not Included in Pathway or Brite > Unclassified: metabolism > Secondary metabolism

The ortholog described above: polyketide synthase
KEGG ortholog K22714
Symbol: pltB_C

Cross-references
COG: COG3321

References
Nowak-Thompson B et al. Characterization of the pyoluteorin biosynthetic gene cluster of Pseudomonas fluorescens Pf-5. J Bacteriol 181:2166-74 (1999) PMID:10094695
